iECIAI39_1322: Murein Recycling
Organism: Escherichia coli IAI39
38 reactions and 29 genes.

1. D-alanine-D-alanine dipeptidase (ALAALAD), EC 3.4.13.22
   D-Alanyl-D-alanine + H2O -> 2 D-Alanine  (cytosol)
   Genes: ddpX

2. Murein D,D-endopeptidase (murein3px4p) (periplasm) (MDDEP2pp)
   H2O + Two disacharide linked murein units, tripeptide crosslinked tetrapeptide (A2pm->D-ala) (middle of chain) -> Two linked disacharide tetrapeptide and tripeptide murein units (uncrosslinked, middle of chain)  (periplasm)
   Genes: dacB or mepA or pbpG

3. Murein lytic transglycosylase (murein4p3p) (periplasm) (MLTGY2pp)
   Two linked disacharide tetrapeptide and tripeptide murein units (uncrosslinked, middle of chain) -> N-Acetyl-D-glucosamine(anhydrous)N-Acetylmuramyl-tripeptide + N-Acetyl-D-glucosamine(anhydrous)N-Acetylmuramyl-tetrapeptide  (periplasm)
   Genes: emtA or yfhD or mltC or slt or mltA or mltB

4. N-Acetyl-D-glucosamine(anhydrous)N-Acetylmuramyl-tripeptide amidase (periplasm) (AGM3PApp)
   N-Acetyl-D-glucosamine(anhydrous)N-Acetylmuramyl-tripeptide + H2O -> L-alanine-D-glutamate-meso-2,6-diaminoheptanedioate + N-Acetyl-D-glucosamine(anhydrous)N-Acetylmuramic acid  (periplasm)
   Genes: amiA or amiC or amiB

5. Tripeptide (LalaDgluMdap) transport via ABC system (periplasm) (3PEPTabcpp)
   L-alanine-D-glutamate-meso-2,6-diaminoheptanedioate [periplasm] + ATP [cytosol] + H2O [cytosol] -> L-alanine-D-glutamate-meso-2,6-diaminoheptanedioate [cytosol] + ADP [cytosol] + H+ [cytosol] + Phosphate [cytosol]
   Genes: mppA and oppB and oppC and oppD and oppF

6. L-alanyl-gamma-D-glutamyl-meso-diaminopimelate hydrolase (LADGMDH)
   L-alanine-D-glutamate-meso-2,6-diaminoheptanedioate + H2O -> Meso-2,6-Diaminoheptanedioate + L-alanine-D-glutamate  (cytosol)
   Genes: mpaA

7. L-alanyl-gamma-glutamate epimerase (ALAGLUE), EC 5.1.1.20
   L-alanine-D-glutamate <-> L-alanine-L-glutamate  (cytosol)
   Genes: ycjG

8. L-alanyl-gamma-L-glutamate peptidase (LALGP), EC 3.4.13.18
   L-alanine-L-glutamate + H2O -> L-Alanine + L-Glutamate  (cytosol)
   Genes: pepD

9. UDP-N-acetylmuramate:L-alanyl-gamma-D-glutamyl-meso-diaminopimelate ligase (UM3PL)
   L-alanine-D-glutamate-meso-2,6-diaminoheptanedioate + ATP + UDP-N-acetylmuramate -> ADP + H+ + Phosphate + UDP-N-acetylmuramoyl-L-alanyl-D-gamma-glutamyl-meso-2,6-diaminopimelate  (cytosol)
   Genes: mpl

10. GlcNAc-anhMurNAc transport in via proton symport (periplasm) (AGMt2pp)
   N-Acetyl-D-glucosamine(anhydrous)N-Acetylmuramic acid [periplasm] + H+ [periplasm] -> N-Acetyl-D-glucosamine(anhydrous)N-Acetylmuramic acid [cytosol] + H+ [cytosol]
   Genes: ampG

11. N-Acetyl-D-glucosamine(anhydrous)N-Acetylmuramyl beta -1,4-N-acetylglucosaminidase (AGMH)
   N-Acetyl-D-glucosamine(anhydrous)N-Acetylmuramic acid + H2O -> N-Acetyl-D-glucosamine + 1,6-anhydrous-N-Acetylmuramate  (cytosol)
   Genes: nagZ

12. N-acetylglucosamine kinase (ACGAMK), EC 2.7.1.59
   N-Acetyl-D-glucosamine + ATP -> N-Acetyl-D-glucosamine 6-phosphate + ADP + H+  (cytosol)
   Genes: ycfX

13. 1,6-anhydrous-N-Acetylmuramate kinase (ANHMK)
   1,6-anhydrous-N-Acetylmuramate + ATP + H2O -> N-acetylmuramate 6-phosphate + ADP + H+  (cytosol)
   Genes: anmK

14. GlcNAc-anhMurNAc tripeptide transport in via proton symport (periplasm) (AGM3Pt2pp)
   N-Acetyl-D-glucosamine(anhydrous)N-Acetylmuramyl-tripeptide [periplasm] + H+ [periplasm] -> N-Acetyl-D-glucosamine(anhydrous)N-Acetylmuramyl-tripeptide [cytosol] + H+ [cytosol]
   Genes: ampG

15. N-Acetyl-D-glucosamine(anhydrous)N-Acetylmuramyl-tripeptide amidase (AGM3PA)
   N-Acetyl-D-glucosamine(anhydrous)N-Acetylmuramyl-tripeptide + H2O -> L-alanine-D-glutamate-meso-2,6-diaminoheptanedioate + N-Acetyl-D-glucosamine(anhydrous)N-Acetylmuramic acid  (cytosol)
   Genes: ampD

16. N-Acetyl-D-glucosamine(anhydrous)N-Acetylmuramyl-tripeptide beta -1,4-N-acetylglucosaminidase (AGM3PH)
   N-Acetyl-D-glucosamine(anhydrous)N-Acetylmuramyl-tripeptide + H2O -> N-Acetyl-D-glucosamine + 1,6-anhydrous-N-Acetylmuramyl-tripeptide  (cytosol)
   Genes: nagZ

17. Anhydrous-N-Acetylmuramyl-tripeptide amidase (AM3PA)
   1,6-anhydrous-N-Acetylmuramyl-tripeptide + H2O -> L-alanine-D-glutamate-meso-2,6-diaminoheptanedioate + 1,6-anhydrous-N-Acetylmuramate  (cytosol)
   Genes: ampD

18. N-Acetyl-D-glucosamine(anhydrous)N-Acetylmuramyl-tetrapeptide amidase (periplasm) (AGM4PApp)
   N-Acetyl-D-glucosamine(anhydrous)N-Acetylmuramyl-tetrapeptide + H2O -> L-alanine-D-glutamate-meso-2,6-diaminoheptanedioate-D-alanine + N-Acetyl-D-glucosamine(anhydrous)N-Acetylmuramic acid  (periplasm)
   Genes: amiA or amiC or amiB

19. Tetrapeptide L,D-carboxypeptidase (periplasm) (4PCPpp)
   L-alanine-D-glutamate-meso-2,6-diaminoheptanedioate-D-alanine + H2O -> L-alanine-D-glutamate-meso-2,6-diaminoheptanedioate + D-Alanine  (periplasm)

20. Tetrapeptide (LalaDgluMdapDala) transport via ABC system (periplasm) (4PEPTabcpp)
   L-alanine-D-glutamate-meso-2,6-diaminoheptanedioate-D-alanine [periplasm] + ATP [cytosol] + H2O [cytosol] -> L-alanine-D-glutamate-meso-2,6-diaminoheptanedioate-D-alanine [cytosol] + ADP [cytosol] + H+ [cytosol] + Phosphate [cytosol]
   Genes: oppA and oppB and oppC and oppD and oppF

21. Tetrapeptide L,D-carboxypeptidase (4PCP)
   L-alanine-D-glutamate-meso-2,6-diaminoheptanedioate-D-alanine + H2O -> L-alanine-D-glutamate-meso-2,6-diaminoheptanedioate + D-Alanine  (cytosol)
   Genes: ldcA

22. UDP-N-acetylmuramate:L-alanyl-gamma-D-glutamyl-meso-diaminopimelate-D-alanine ligase (UM4PL)
   L-alanine-D-glutamate-meso-2,6-diaminoheptanedioate-D-alanine + ATP + UDP-N-acetylmuramate -> ADP + H+ + Phosphate + UDP-N-acetylmuramoyl-L-alanyl-D-gamma-glutamyl-meso-2,6-diaminopimelate-D-alanine  (cytosol)
   Genes: mpl

23. UDP-N-acetylmuramoyl-L-alanyl-D-gamma-glutamyl-meso-2,6-diaminopimelate-D-alanine L,D-carboxypeptidase (UM4PCP)
   H2O + UDP-N-acetylmuramoyl-L-alanyl-D-gamma-glutamyl-meso-2,6-diaminopimelate-D-alanine -> D-Alanine + UDP-N-acetylmuramoyl-L-alanyl-D-gamma-glutamyl-meso-2,6-diaminopimelate  (cytosol)
   Genes: ldcA

24. N-Acetyl-D-glucosamine(anhydrous)N-Acetylmuramyl-tetrapeptide L,D-carboxypeptidase (periplasmic) (AGM4PCPpp)
   N-Acetyl-D-glucosamine(anhydrous)N-Acetylmuramyl-tetrapeptide + H2O -> D-Alanine + N-Acetyl-D-glucosamine(anhydrous)N-Acetylmuramyl-tripeptide  (periplasm)

25. GlcNAc-anhMurNAc tetrapeptide transport in via proton symport (periplasm) (AGM4Pt2pp)
   N-Acetyl-D-glucosamine(anhydrous)N-Acetylmuramyl-tetrapeptide [periplasm] + H+ [periplasm] -> N-Acetyl-D-glucosamine(anhydrous)N-Acetylmuramyl-tetrapeptide [cytosol] + H+ [cytosol]
   Genes: ampG

26. N-Acetyl-D-glucosamine(anhydrous)N-Acetylmuramyl-tetrapeptide amidase (AGM4PA)
   N-Acetyl-D-glucosamine(anhydrous)N-Acetylmuramyl-tetrapeptide + H2O -> L-alanine-D-glutamate-meso-2,6-diaminoheptanedioate-D-alanine + N-Acetyl-D-glucosamine(anhydrous)N-Acetylmuramic acid  (cytosol)
   Genes: ampD

27. N-Acetyl-D-glucosamine(anhydrous)N-Acetylmuramyl-tetrapeptide L,D-carboxypeptidase (AGM4PCP)
   N-Acetyl-D-glucosamine(anhydrous)N-Acetylmuramyl-tetrapeptide + H2O -> D-Alanine + N-Acetyl-D-glucosamine(anhydrous)N-Acetylmuramyl-tripeptide  (cytosol)
   Genes: ldcA

28. N-Acetyl-D-glucosamine(anhydrous)N-Acetylmuramyl-tetrapeptide beta -1,4-N-acetylglucosaminidase (AGM4PH)
   N-Acetyl-D-glucosamine(anhydrous)N-Acetylmuramyl-tetrapeptide + H2O -> N-Acetyl-D-glucosamine + 1,6-anhydrous-N-Acetylmuramyl-tetrapeptide  (cytosol)
   Genes: nagZ

29. Anhydrous-N-Acetylmuramyl-tetrapeptide amidase (AM4PA)
   1,6-anhydrous-N-Acetylmuramyl-tetrapeptide + H2O -> L-alanine-D-glutamate-meso-2,6-diaminoheptanedioate-D-alanine + 1,6-anhydrous-N-Acetylmuramate  (cytosol)
   Genes: ampD

30. Anhydrous-N-Acetylmuramyl-tetrapeptide L,D-carboxypeptidase (AM4PCP)
   1,6-anhydrous-N-Acetylmuramyl-tetrapeptide + H2O -> D-Alanine + 1,6-anhydrous-N-Acetylmuramyl-tripeptide  (cytosol)
   Genes: ldcA

31. Murein D,D-endopeptidase (murein5px4p) (periplasm) (MDDEP3pp)
   H2O + Two disacharide linked murein units, pentapeptide crosslinked tetrapeptide (A2pm->D-ala) (middle of chain) -> Two linked disacharide pentapeptide and tetrapeptide murein units (uncrosslinked, middle of chain)  (periplasm)
   Genes: dacB or mepA or pbpG

32. Murein D,D-endopeptidase (murein4px4px4p) (periplasm) (MDDEP4pp)
   H2O + Three disacharide linked murein units (tetrapeptide crosslinked tetrapeptide (A2pm->D-ala) & tetrapeptide corsslinked tetrapeptide (A2pm->D-ala)) (middle of chain) -> Three disacharide linked murein units (tetrapeptide crosslinked tetrapeptide (A2pm->D-ala), one uncrosslinked tetrapaptide) (middle of chain)  (periplasm)
   Genes: dacB or mepA or pbpG

33. Murein lytic transglycosylase (murein4px4p4p) (periplasm) (MLTGY4pp)
   Three disacharide linked murein units (tetrapeptide crosslinked tetrapeptide (A2pm->D-ala), one uncrosslinked tetrapaptide) (middle of chain) -> N-Acetyl-D-glucosamine(anhydrous)N-Acetylmuramyl-tetrapeptide + Two disacharide linked murein units, tetrapeptide corsslinked tetrapeptide (A2pm->D-ala) (middle of chain)  (periplasm)
   Genes: mltB or emtA or mltC or yfhD or slt or mltA

34. Murein D,D-endopeptidase (murein4px4p) (periplasm) (MDDEP1pp)
   H2O + Two disacharide linked murein units, tetrapeptide corsslinked tetrapeptide (A2pm->D-ala) (middle of chain) -> Two linked disacharide tetrapeptide murein units (uncrosslinked, middle of chain)  (periplasm)
   Genes: dacB or mepA or pbpG

35. Murein lytic transglycosylase (murein4p4p) (periplasm) (MLTGY1pp)
   Two linked disacharide tetrapeptide murein units (uncrosslinked, middle of chain) -> 2 N-Acetyl-D-glucosamine(anhydrous)N-Acetylmuramyl-tetrapeptide  (periplasm)
   Genes: yfhD or mltC or slt or mltA or mltB or emtA

36. Murein L,D-endopeptidase (murein3px3p) (periplasm) (MLDEP1pp)
   H2O + Two disacharide linked murein units, tripeptide crosslinked tripeptide (A2pm->A2pm) (middle of chain) -> Two linked disacharide tripeptide murein units (uncrosslinked, middle of chain)  (periplasm)

37. Murein lytic transglycosylase (murein3p3p) (periplasm) (MLTGY3pp)
   Two linked disacharide tripeptide murein units (uncrosslinked, middle of chain) -> 2 N-Acetyl-D-glucosamine(anhydrous)N-Acetylmuramyl-tripeptide  (periplasm)
   Genes: emtA or mltC or yfhD or slt or mltA or mltB

38. Murein L,D-endopeptidase (murein5px3p) (periplasm) (MLDEP2pp)
   H2O + Two disacharide linked murein units, pentapeptide corsslinked tripeptide (A2pm->A2pm) (middle of chain) -> Two linked disacharide pentapeptide and tripeptide murein units (uncrosslinked, middle of chain)  (periplasm)

Genes: mppA, oppB, oppC, oppD, oppF, ycfX, ldcA, oppA, ampD, amiA, amiC, amiB, nagZ, ampG, ddpX, ycjG, anmK, mpaA, pepD, dacB, mepA, pbpG, mltB, emtA, mltC, yfhD, slt, mltA, mpl